A mathematical model

Component Environment
  values: Mg_tot = 0.005 molar, Pi_e = 0.000125 molar, ADP_e = 0 molar
Component Fixed_parameters
  values: RT = 2.4734 kilojoule per mole, F = 0.096484 kilojoule per mole per millivolt, n_A = 3, dG_C1o = -69.37 kilojoule per mole, dG_C3o = -32.53 kilojoule per mole, dG_C4o = -122.94 kilojoule per mole, dG_F1o = 36.03 kilojoule per mole, pH_e = 7.1, K_e = 0.15 molar, ATP_e = 0 molar, AMP_e = 0 molar, K_DT = 2.4e-05 molar, K_DD = 0.000347 molar, K_AK = 0.4331, W_m = 0.72376 l water per l mito, gamma = 5.99 per micron, Ctot = 0.0027 molar, Qtot = 0.00135 molar, NADtot = 0.00297 molar
  H_e = 1 * 10^(-pH_e)
  W_x = 0.9 * W_m
  W_i = 0.1 * W_m
  H_i = H_e
  K_i = K_e
  k_dHPi = 1 * 10^(-6.75)
  k_dHatp = 1 * 10^(-6.48)
  k_dHadp = 1 * 10^(-6.29)
Component Adjustable_parameters
  values: k_Pi1 = 0.00013413 molar, k_Pi2 = 0.00067668 molar, k_Pi3 = 0.00019172 molar, k_Pi4 = 0.02531 molar, k_PiH = 0.00045082 molar, r = 4.5807, x_DH = 0.09183 mole per second per l mito per molar, x_C1 = 0.36923 mole per second per l mito per molar, x_C3 = 0.091737 mole per second per l mito per molar, x_C4 = 3.2562e-05 mole per second per l mito per molar, x_F1 = 150.93 mole per second per l mito per molar per molar, x_ANT = 0.0079204 mole per second per l mito, x_Pi1 = 339430 mole per second per l mito per molar, x_KH = 2.9802e+07 mole per second per l mito per molar per molar, x_Hle = 250 mole per second per l mito per molar per millivolt, x_K = 0 mole per second per l mito per molar per millivolt, k_mADP = 3.5e-06 molar, x_AK = 0 mole per second per l mito per molar per molar, p_A = 85 micron per second, k_O2 = 0.00012 molar, x_buff = 100 per molar, x_MgA = 1e+06 mole per second per l mito per molar per molar, x_Pi2 = 327 micron per second
Component Proton_motive_force
  dG_H = F * dPsi + RT * ln(H_i / H_x)
Component Dehydrogenase_flux
  J_DH = x_DH * (r * NAD_x - NADH_x) * (1 + Pi_x / k_Pi1) / (1 + Pi_x / k_Pi2)
Component Electron_flux_complex_I
  dG_C1op = dG_C1o - RT * ln(H_x / 1e-07) - RT * ln(Q / QH2)
  J_C1 = x_C1 * (exp((-(dG_C1op + 4 * dG_H)) / RT) * NADH_x - NAD_x)
Component Electron_flux_complex_III
  dG_C3op = dG_C3o + 2 * RT * ln(H_x / 1e-07) - RT * ln(QH2 / Q)
  J_C3 = x_C3 * (1 + Pi_x / k_Pi3) / (1 + Pi_x / k_Pi4) * (exp((-(dG_C3op + 4 * dG_H - 2 * F * dPsi)) / (2 * RT)) * Cox - Cred)
Component Electron_flux_complex_IV
  dG_C4op = dG_C4o - 2 * RT * ln(H_x / 1e-07) - RT / 2 * ln(O2 / 1)
  J_C4 = x_C4 * 1 / (1 + k_O2 / O2) * Cred / Ctot * (exp((-(dG_C4op + 2 * dG_H)) / (2 * RT)) * Cred - Cox * exp(F * dPsi / RT))
Component ATP_synthesis_flux
  J_F1 = x_F1 * (exp((-(dG_F1o - n_A * dG_H)) / RT) * K_DD / K_DT * ADP_mx * Pi_x - ATP_mx * 1)
Component ANT_flux
  values: mincond = 1e-12 molar
  Psi_x = (-0.65) * dPsi
  Psi_i = 0.35 * dPsi
  J_ANT = {x_ANT * (ADP_fi / (ADP_fi + ATP_fi * exp((-F) * Psi_i / RT)) - ADP_fx / (ADP_fx + ATP_fx * exp((-F) * Psi_x / RT))) * ADP_fi / (k_mADP + ADP_fi) if ADP_fi > mincond or ATP_fi > mincond; otherwise 0}
Component MgATPx_binding_flux
  ATP_fx = ATP_x - ATP_mx
  J_MgATPx = x_MgA * (ATP_fx * Mg_x - K_DT * ATP_mx)
Component MgADPx_binding_flux
  ADP_fx = ADP_x - ADP_mx
  J_MgADPx = x_MgA * (ADP_fx * Mg_x - K_DD * ADP_mx)
Component MgATPi_binding_flux
  ATP_fi = ATP_i - ATP_mi
  J_MgATPi = x_MgA * (ATP_fi * Mg_i - K_DT * ATP_mi)
Component MgADPi_binding_flux
  ADP_fi = ADP_i - ADP_mi
  J_MgADPi = x_MgA * (ADP_fi * Mg_i - K_DD * ADP_mi)
Component ATP_substrate_flux
  J_ATP = gamma * p_A * (ATP_e - ATP_i)
Component ADP_substrate_flux
  J_ADP = gamma * p_A * (ADP_e - ADP_i)
Component AMP_substrate_flux
  J_AMP = gamma * p_A * (AMP_e - AMP_i)
Component Pi_substrate_flux
  J_Pi2 = gamma * x_Pi2 * (Pi_e - Pi_i)
Component Phosphate_hydrogen_cotransporter_flux
  H2PIi = Pi_i * H_i / (H_i + k_dHPi)
  H2PIx = Pi_x * H_x / (H_x + k_dHPi)
  J_Pi1 = x_Pi1 * (H_x * H2PIi - H_i * H2PIx) / (H2PIi + k_PiH)
Component Adenylate_kinase_flux
  J_AKi = x_AK * (K_AK * ADP_i * ADP_i - AMP_i * ATP_i)
Component Hydrogen_leak_flux
  J_Hle = x_Hle * dPsi * (H_i * exp(F * dPsi / RT) - H_x) / (exp(F * dPsi / RT) - 1)
Component Passive_potassium_flux
  J_K = x_K * dPsi * (K_i * exp(F * dPsi / RT) - K_x) / (exp(F * dPsi / RT) - 1)
Component Potassium_hydrogen_flux
  J_KH = x_KH * (K_i * H_x - K_x * H_i)
Component NAD_x_concentration
  NAD_x = NADtot - NADH_x
Component Q_concentration
  Q = Qtot - QH2
Component Cox_concentration
  Cox = Ctot - Cred
Component ADP_binding
  ADP_fe = ADP_e - ADP_me
  ADP_me = (K_DD + ADP_e + Mg_tot - sqrt((K_DD + ADP_e + Mg_tot)^2 - 4 * Mg_tot * ADP_e)) / 2
Component Mg_binding
  Mg_e = Mg_tot - ADP_me
  Mg_i = Mg_e
Component dH_x_dt
  values: H_x = 6.30957e-08 molar
  d(H_x)/dt = x_buff * H_x * (J_DH - 5 * J_C1 - 2 * J_C3 - 4 * J_C4 + (n_A - 1) * J_F1 + 2 * J_Pi1 + J_Hle - J_KH) / W_x
Component dK_x_dt
  values: K_x = 0.14 molar
  d(K_x)/dt = (J_KH + J_K) / W_x
Component dMg_x_dt
  values: Mg_x = 0.005 molar
  d(Mg_x)/dt = (-J_MgATPx - J_MgADPx) / W_x
Component dNADH_x_dt
  values: NADH_x = 0.0015 molar
  d(NADH_x)/dt = (J_DH - J_C1) / W_x
Component dQH2_dt
  values: QH2 = 0.0008 molar
  d(QH2)/dt = (J_C1 - J_C3) / W_x
Component dCred_dt
  values: Cred = 0.001 molar
  d(Cred)/dt = (2 * J_C3 - 2 * J_C4) / W_i
Component dATP_x_dt
  values: ATP_x = 0 molar
  d(ATP_x)/dt = (J_F1 - J_ANT) / W_x
Component dADP_x_dt
  values: ADP_x = 0.01 molar
  d(ADP_x)/dt = (-J_F1 + J_ANT) / W_x
Component dATP_mx_dt
  values: ATP_mx = 0 molar
  d(ATP_mx)/dt = J_MgATPx / W_x
Component dADP_mx_dt
  values: ADP_mx = 0 molar
  d(ADP_mx)/dt = J_MgADPx / W_x
Component dPi_x_dt
  values: Pi_x = 0.001 molar
  d(Pi_x)/dt = (-J_F1 + J_Pi1) / W_x
Component dATP_i_dt
  values: ATP_i = 0 molar
  d(ATP_i)/dt = (J_ATP + J_ANT + J_AKi) / W_i
Component dADP_i_dt
  values: ADP_i = 0 molar
  d(ADP_i)/dt = (J_ADP - J_ANT - 2 * J_AKi) / W_i
Component dAMP_i_dt
  values: AMP_i = 0 molar
  d(AMP_i)/dt = (J_AMP + J_AKi) / W_i
Component dATP_mi_dt
  values: ATP_mi = 0 molar
  d(ATP_mi)/dt = J_MgATPi / W_i
Component dADP_mi_dt
  values: ADP_mi = 0 molar
  d(ADP_mi)/dt = J_MgADPi / W_i
Component dPi_i_dt
  values: Pi_i = 0.001 molar
  d(Pi_i)/dt = (-J_Pi1 + J_Pi2) / W_i
Component dPsi_dt
  values: dPsi = 160 millivolt, C_im = 6.75676e-06 mole per l mito per millivolt
  d(dPsi)/dt = (4 * J_C1 + 2 * J_C3 + 4 * J_C4 - n_A * J_F1 - J_ANT - J_Hle - J_K) / C_im
Component dO2_dt
  values: O2 = 2.6e-05 molar
  d(O2)/dt = 0

This is A Biophysical Model of the Mitochondrial Respiratory System and Oxidative Phosphorylation, Beard, 2005 (CellML model, repository ModelEngineering/ExplorerSB).

Publication: PMID 16163394

This model has been edited to correct dimensional errors and checked for other problems. It runs in COR and OpenCell to replicate results from the original matlab code. It was based on the original matlab code provided by the model authors.
ABSTRACT: A computational model for the mitochondrial respiratory chain that appropriately balances mass, charge, and free energy transduction is introduced and analyzed based on a previously published set of data measured on isolated cardiac mitochondria. The basic components included in the model are the reactions at complexes I, III, and IV of the electron transport system, ATP synthesis at F1F0 ATPase, substrate transporters including adenine nucleotide translocase and the phosphate\u2013hydrogen co-transporter, and cation fluxes across the inner membrane including fluxes through the K+/H+ antiporter and passive H+ and K+ permeation. Estimation of 16 adjustable parameter values is based on fitting model simulations to nine independent data curves. The identified model is further validated by comparison to additional datasets measured from mitochondria isolated from rat heart and liver and observed at low oxygen concentration. To obtain reasonable fits to the available data, it is necessary to incorporate inorganic-phosphate-dependent activation of the dehydrogenase activity and the electron transport system. Specifically, it is shown that a model incorporating phosphate-dependent activation of complex III is able to reasonably reproduce the observed data. The resulting validated and verified model provides a foundation for building larger and more complex systems models and investigating complex physiological and pathophysiological interactions in cardiac energetics.
The original paper reference is cited below:
A Biophysical Model of the Mitochondrial Respiratory System and Oxidative Phosphorylation, Daniel A. Beard, 2005, PLoS Computational Biology , September 9, 1(4). PubMed ID: 16163394
Illustration of the Components Included in the Model of Mitochondrial Oxidative Phosphorylation: